Reaction: NAD+ + (2S,3S)-3-Hydroxy-2-methylbutanoyl-CoA <-> NADH + H+ + 2-Methylacetoacetyl-CoA (SABIO-RK)

Rattus norvegicus: 3-hydroxy-2-methylbutyryl-CoA dehydrogenase (EC 1.1.1.178).
  - NAD+ + (2S,3S)-3-Hydroxy-2-methylbutanoyl-CoA => H+ + 2-Methylacetoacetyl-CoA + NADH; rate law Michaelis-Menten; pH 9, 25 °C; concentration(NAD+) 0.001 M, Km((2S,3S)-3-Hydroxy-2-methylbutanoyl-CoA) 5e-06 M, Vmax 0.0003667 katal g^-1, concentration((2S,3S)-3-Hydroxy-2-methylbutanoyl-CoA) 4e-06 to 8e-05 M
  - NAD+ + (2S,3S)-3-Hydroxy-2-methylbutanoyl-CoA => 2-Methylacetoacetyl-CoA + NADH + H+; rate law Michaelis-Menten; pH 9, 25 °C; concentration((2S,3S)-3-Hydroxy-2-methylbutanoyl-CoA) 2.5e-05 M, Vmax 0.0003667 katal g^-1, concentration(NAD+) 0 to 0.001 M, Km(NAD+) 6.3e-05 M